MMP24: pathway-derived functional interactions
Reactome functional interaction network. Organism: Homo sapiens.

MMP24 acts on [catalysis] ACTA1, ACTA2, ACTB, ACTBL2, ACTC1, ACTG1, ACTG2, ACTR2, CDH1, CDH3, CTNNA1, CTNNA2, CTNNB1, JUP.
MMP24 is acted on by [expression control] REST.